# Alpha/gamma heterodimer
Organism: Homo sapiens
Source: UniProt tissue, tissue

Members (3):
1. ENO1, ENO2, ENO3